Persistent Organic Pollutants
Mus musculus, Comparative Toxicogenomics Database, MeSH D000083462

Effects on cell and tissue processes:
- [NGF protein co-treated with Persistent Organic Pollutants] results in decreased cellular metabolic process, in PC12 Cells (PMID 33309997)
- [NGF protein co-treated with Persistent Organic Pollutants] affects maintenance of cell number, in PC12 Cells (PMID 33309997)
- [Persistent Organic Pollutants co-treated with NGF protein] results in increased neuron projection arborization, in PC12 Cells (PMID 33309997)
- [Persistent Organic Pollutants co-treated with NGF protein] results in increased neuron projection extension, in PC12 Cells (PMID 33309997)
